Pathway figure: Effect of Electro-Acupuncture at ST36 and SP6 on the cAMP -CREB Pathway and mRNA Expression Profile in the Brainstem of Morphine Tolerant Mice
Paper: Effect of Electro-Acupuncture at ST36 and SP6 on the cAMP -CREB Pathway and mRNA Expression Profile in the Brainstem of Morphine Tolerant Mice. Qisheng Wang, et al. Front Neurosci. 2021;15:698967. PMC8431970, F7

Caption: Proposed mechanisms of action by which EA ameliorated morphine-induced tolerance in mice. Chronic morphine increased the levels of cAMP, and the levels of phosphorylation levels of protein kinase A (PKA), extracellular regulated protein kinases (ERK) and cAMP response element-binding (CREB) in morphine-induced tolerance. After the treatment of Electro-Acupuncture, the increased of cAMP, p-PKA C, p-ERK, and p-CREB were significantly decreased in morphine-induce tolerance. Simultaneously, RNA sequencing reval the underlying molecular targets of EA treatment on morphine-induced tolerance maybe KO04080 (Neuroactive ligand-receptor interaction) and KO04668 (TNF signaling pathway).
